# Bromhexine Predicted Metabolism Pathway (SMP0174838, PW176520)

Organism: Homo sapiens
Category: Metabolic

## Proteins
Cytochrome P450 1A2 (CYP1A2, P05177); Cytochrome P450 3A4 (CYP3A4, P08684)

## Compounds and other labels in the diagram
Liver

## Description
Metabolites of Bromhexine are predicted with biotransformer.

## References
PMID 35536252, PMID 2575218, PMID 3755823, PMID 3462722, PMID 11181494, PMID 3460094, PMID 3267210